A compound

## Properties
  Formula: C22H20O13
  Exact mass: 492.0904
  Mol weight: 492.38

## Reactions
  this compound + Oxygen <=> 3'-Dehydrocarminate + Hydrogen peroxide (R13033, EC 1.1.3.50)

## Classification
  Glycosides > C-glycosides

This compound is Carminate.
KEGG compound C11254
Also called: Carmine; Carminic acid; 7-Carboxy-4,6-dihydroxy-8-methyl-9,10-dioxo-2-[(2S,3R,4R,5S,6R)-3,4,5-trihydroxy-6-(hydroxymethyl)oxan-2-yl]anthracene-1,3-diolate

## Cross-references
  CAS: 1260-17-9
  PubChem: 13431
  ChEBI: 78310
  J-GLOBAL: J107.996D
